# 17beta-[Bis(2-hydroxyethyl)amino]androst-5-en-3beta-ol
KEGG compound C14966

[Properties]
  Formula: C23H39NO3
  Exact mass: 377.293
  Mol weight: 377.5607

[Cross-references]
  CAS: 6956-93-0
  PubChem: 17395964
  ChEBI: 79490
  NIKKAJI: J2.791.379B
